ERCC4 (excision repair cross-complementing rodent repair deficiency, complementation group 4)
Signalling relations curated in SPIKE. Organism: Homo sapiens.

Member of: ERCC1-XPF(ERCC4) (complex)
Downstream: ERCC4 activates (+) Damage processing [Rubbi 2003, PMID 12574133]
Interacts with: ERCC1 (Y2H) [PMID 9722633]; PLK1 (IP) [PMID 19596235]; FANCG (Y2H) [PMID 20518486]; SLX4 (IP) [PMID 19596235, 20658648]